Curated chemical-gene interactions, Comparative Toxicogenomics Database
Organism: Homo sapiens

The compound results in increased expression of mRNA:
- CCL2, CNST, GULP1, ID2, ID3, ITGB5, KLF9, TBX3, TGOLN2, ZNF676 (PMID 23397585)
- ABCB11, CXCL8, GCLC, HAMP, HP, IL6, LGALS3, MGST1 (PMID 20144635)
- DIO1, LRP2, SLC5A5, TSHR (PMID 22342233)
- AFP, CASP3, HNF4A (PMID 29990518)

The compound results in decreased expression of mRNA:
- AKT2, ALB, FASN, HMGCR, IGF1, IGF1R, PCNA (PMID 29990518)
- ACE2 (PMID 32808185)
- HAMP (PMID 20144635)
- TSHR (PMID 22342233)

The compound results in decreased phosphorylation of protein:
- AKT1, MAPK1, MAPK3 (PMID 29990518)

The compound results in decreased expression of protein:
- CAT (PMID 1937386)
- IGF1 (PMID 29990518)

The compound results in increased activity of protein:
- PON1 (PMID 14678291)

The compound results in decreased activity of protein:
- TPO (PMID 21809831)

The compound results in increased expression of protein:
- TSHB (PMID 9322804)

Interactions in context:
- the compound inhibits the reaction [IGF1 protein results in decreased expression of AFP mRNA] (PMID 29990518)
- the compound inhibits the reaction [IGF1 protein results in increased phosphorylation of AKT1 protein] (PMID 29990518)
- the compound inhibits the reaction [IGF1 protein results in increased expression of ALB mRNA] (PMID 29990518)
- the compound inhibits the reaction [IGF1 protein results in decreased expression of CASP3 mRNA] (PMID 29990518)
- CYP2A6 protein results in increased metabolism of the compound (PMID 34788025)
- [CYP2A6 protein results in increased metabolism of the compound] which results in increased abundance of N-methylthiourea (PMID 34788025)
- Tranylcypromine inhibits the reaction [[CYP2A6 protein results in increased metabolism of the compound] which results in increased abundance of N-methylthiourea] (PMID 34788025)
- the compound inhibits the reaction [IGF1 protein results in increased expression of FASN mRNA] (PMID 29990518)
- FMO1 protein results in increased oxidation of the compound (PMID 14976351)
- FMO2 gene polymorphism results in decreased oxidation of the compound (PMID 15864117)
- FMO2 protein results in increased oxidation of the compound (PMID 15864117)
- FMO3 gene polymorphism affects the metabolism of the compound (PMID 17050781)
- FMO3 protein results in increased metabolism of the compound (PMID 17050781)
- IGF1 protein inhibits the reaction [the compound results in decreased expression of HMGCR mRNA] (PMID 29990518)
- the compound inhibits the reaction [IGF1 protein results in increased expression of HMGCR mRNA] (PMID 29990518)
- the compound inhibits the reaction [IGF1 protein results in decreased expression of HNF4A mRNA] (PMID 29990518)
- [IGF1 protein co-treated with the compound] results in decreased phosphorylation of MAPK1 protein (PMID 29990518)
- [IGF1 protein co-treated with the compound] results in decreased phosphorylation of MAPK3 protein (PMID 29990518)
- IGF1 protein inhibits the reaction [the compound results in decreased expression of PCNA mRNA] (PMID 29990518)
- the compound binds to and results in decreased activity of TPO protein (PMID 26865668)
- Sodium Iodide inhibits the reaction [the compound results in decreased activity of TPO protein] (PMID 7626075)
- alfacalcidol promotes the reaction [the compound results in increased expression of TSHB protein] (PMID 9322804)

Effects on cell and tissue processes:
- the compound inhibits the reaction [[Sulfamethoxazole results in increased antigen processing and presentation of exogenous antigen] which results in increased positive regulation of activated T cell proliferation], in B-Lymphocytes, Cell Line, Transformed (PMID 25531135)
- the compound inhibits the reaction [[Sulfamethoxazole results in increased antigen processing and presentation of exogenous antigen] which results in increased secretion of IFNG protein], in B-Lymphocytes, Cell Line, Transformed (PMID 25531135)
- the compound inhibits the reaction [arecoline 1-oxide results in increased positive regulation of reactive oxygen species biosynthetic process], in Liver, Cell Line (PMID 29964313)

Compound: Methimazole (MeSH D008713)
